The Uncharacterized 9 or 10 TMS Protein (U-TMP1) Family (TC 9.B.226)
============================================================

Transporter Classification Database family. Class 9: Incompletely Characterized Transport Systems; subclass 9.B: Putative transport proteins.

The Uncharacterized 9 or 10 TMS Protein-1 (U-TMP1) Family The U-TMP1 family includes numberous proteins of about the same size and topology with 9 or 10 TMSs. Nothing is known about their functions.